A compound

## Properties
* Formula: C4H11N
* Exact mass: 73.0891
* Mol weight: 73.14

## Classification
* Pesticides > Pesticides > Fungicides > Others

This compound is Butylamine.
KEGG compound C18706

## Cross-references
* CAS: 13952-84-6
* PubChem: 124489380
* ChEBI: 74526
